Reaction class: N5x-N5y:*-O3a:C8y+C8y-C8y+C8y
KEGG reaction class RC03554 (atom-type changes at the reaction centre, the different atoms and the matched atoms)
